Ligand: terfenadine
Type: synthetic organic, approved drug

Targets:
CYP2J2 [CYP2J2] (inhibitor, inhibition; pIC50 5.1; human; PMID 16495056)
H1 receptor [HRH1] (antagonist, selective; pKi 7.4; human; PMID 19660947)
Kv10.1 [KCNH1] (channel blocker; pIC50 7.8; human; PMID 15102940)
Kv11.1 [KCNH2] (channel blocker, non-selective; pIC50 7.3; human; PMID 9395068)